A drug

## Properties
  Formula: C17H18ClN3. CH4SO3
  Exact mass: 395.1070
  Mol weight: 395.90

## Efficacy
  Antiparkinsonian, Dopamine receptor agonist

## Targets
  DRD2

## Pathways of the targets
  Neuroactive ligand-receptor interaction (hsa04080)
  Dopaminergic synapse (hsa04728)

## Class
  Neuropsychiatric agent
  DG01472  Dopamine agonist
  DG01468  Dopamine D2-receptor agonist
  DG01964  Ergot alkaloid

This drug is Lergotrile mesylate (USAN).
KEGG drug D04694

## Classification
  Drug groups > Neuropsychiatric agent > DG01472  Dopamine agonist > DG01468  Dopamine D2-receptor agonist > DG01319  Lergotrile
  Drug groups > Neuropsychiatric agent > DG01964  Ergot alkaloid > DG01319  Lergotrile
  Target-based classification of drugs > G Protein-coupled receptors > Rhodopsin family > Dopamine > DRD2

## Comment
  Ergot alkaloid
  Chemical structure group: DG01319

## Cross-references
  CAS: 51473-23-5
  PubChem: 47206527
  LigandBox: D04694
  J-GLOBAL: J268.973A
